Organism: Homo sapiens

Complexes listed under this subunit:
- ABL1 x3, [this subunit] x3 [PDB; PDB:4j9d, PDB:4j9f]

Subunit: SH3BP1